Reaction: UDP (MNXM1102128) + GDP (MNXM1103285) = GTP (MNXM1103553) + UMP (MNXM1104823)
Mass and charge balanced.

The same reaction in each source database:
- BiGG: GDP C10H12N5O11P2 + UDP C9H11N2O12P2 = GTP C10H12N5O14P3 + UMP C9H11N2O9P
- BiGG: GDP C10H12N5O11P2 + UDP C9H11N2O12P2 = UMP C9H11N2O9P + GTP C10H12N5O14P3
- VMH: GTP + UMP => UDP + GDP

Names: UMP kinase (GTP); UMP kinase (GTP),nuclear

Source identifiers: BiGG UMPK4, BiGG UMPK4n, VMH UMPK4, VMH UMPK4n
MetaNetX MNXR105121
